Pathway figure: Crosstalk between HsfA-Hsp90 and CWI pathway in A
Paper: The Heat Shock Transcription Factor HsfA Is Essential for Thermotolerance and Regulates Cell Wall Integrity in Aspergillus fumigatus. João Henrique Tadini Marilhano Fabri, et al. Front Microbiol. 2021;12:656548. PMC8062887, FIGURE 10
Text mining of the figure suggests these Homo sapiens genes: NDUFAF7, HSP90AA1, PRKCA

Caption: The crosstalk between HsfA-Hsp90 and CWI pathway in A. fumigatus during HS. The CWI pathway is activated during early adaptation to HS, possibly via MidA mechanosensor located at the cell membrane. This signal funnels into Rom2, a guanine nucleotide exchange factor, and the small Rho GTPAse Rho1, leading to the activation of PkcA and the CWI pathway. These events culminate with the phosphorylation of the MAP kinase MpkA, which, in turn, phosphorylates the transcription factor RlmA, thus activating the transcription of genes (+) important for thermotolerance, cell wall integrity, and remodeling. The CWI pathway proteins PkcA, MpkA, and RlmA are constitutive Hsp90 clients. A direct consequence of the HS is the thickening of the cell wall after 5 min of temperature increase, which may have consequences to the remodeling of the cell wall and exposure of carbohydrate to the cell surface. However, these consequences remain to be investigated (red question marks). Also, the cellular plasma membrane becomes more fluid in response to thermal insult. Although not necessary for HsfA activation, PkcA and MpkA negatively regulate the expression of HsfA and Hsp90, both during the HS (dashed blue arrows) and upon cell wall stress induced by caspofungin (not shown in the Figure; see text for details). The resulting increase in protein abundance of HsfA and Hsp90 in the pkcA and mpkA mutants possibly occurs via undescribed compensatory mechanisms accompanied by the activation of additional signaling cascades to retain the CWI and thermotolerance (purple dashed line). In the face of heat stress, mRNA abundance of HsfA increases and triggers the expression of genes related to thermotolerance, cell wall integrity, cell wall remodeling, lipid, and iron metabolism. One of its transcriptional targets, Hsp90, is also induced to deal with HS and assist the stabilization of client proteins. After about 15–30 min of HS, the HsfA levels decrease, possibly due to the action of Hsp90 in the regulatory feedback loop. This regulatory mechanism comprises the Hsf1/Hsp90 protein–protein interaction (not investigated here), which is reversed during the HS, when Hsp90 protein levels increase and decouple from Hsf1 to assist the folding of client proteins. The activity of Hsf1 remains until Hsp90 again binds to Hsf1, negatively regulating Hsf1 (see text for details). Hyperphosphorylation (not investigated here) is another regulatory event that modulates the transcriptional activity of HsfA orthologs in other fungal pathogens. The protein(s) kinase(s) responsible for HsfA phosphorylation are still unknown in A. fumigatus. This diagram is based on data from this article and the references (; ; , ).
